Aberrant, synaptic formation and plasticity
Key event 2208, AOP-Wiki

Level of organisation: Organ
Upstream events: inhibition, EKR1/2 signaling pathway; Inhibition, NMDARs; Apoptosis
Downstream events: Decrease of neuronal network function; Impairment, Learning and memory

Part of:
- Estrogen antagonism leading to increased risk of autism-like behavior (AOP 522, as key event)
- Binding and activation of GPER leading to learning and memory impairments (AOP 535, as key event)